Rbm19 (MGI:MGI:1921361)
GO-CAM causal activity model. Organism: Mus musculus.

Other statements:
- Rbm19 (located in nucleolus (part of crypt of lieberkuhn)) [PMID 16027046]